Participants:
- (5Z,8Z,11Z,14Z,17Z)-eicosapentaenoate [all-cis-5,8,11,14,17-icosapentaenoate]: CHEBI:58562; formula C20H29O2, charge -1; SMILES CC/C=C\C/C=C\C/C=C\C/C=C\C/C=C\CCCC(=O)[O-]
- O2 [dioxygen]: CHEBI:15379; formula O2, charge 0; SMILES O=O
- (5S)-hydroperoxy-(6E,8Z,11Z,14Z,17Z)-eicosapentaenoate [5(S)-HpEPE(1−)]: CHEBI:195399; formula C20H29O4, charge -1; SMILES CC/C=C\C/C=C\C/C=C\C/C=C\C=C\[C@H](CCCC(=O)[O-])OO
Reaction SMILES (left to right): CC/C=C\C/C=C\C/C=C\C/C=C\C/C=C\CCCC(=O)[O-].O=O>>CC/C=C\C/C=C\C/C=C\C/C=C\C=C\[C@H](CCCC(=O)[O-])OO
Status: approved, chemically balanced.

Enzymes curated in Swiss-Prot (4 proteins, 4 organisms):
- Homo sapiens (Human): ALOX5, Polyunsaturated fatty acid 5-lipoxygenase (P09917; physiological direction left-to-right; experimental; PMID:31664810)
- Mesocricetus auratus (Golden hamster): ALOX5, Polyunsaturated fatty acid 5-lipoxygenase (P51399; physiological direction left-to-right; by similarity)
- Mus musculus (Mouse): Alox5, Polyunsaturated fatty acid 5-lipoxygenase (P48999; physiological direction left-to-right; by similarity)
- Rattus norvegicus (Rat): Alox5, Polyunsaturated fatty acid 5-lipoxygenase (P12527; physiological direction left-to-right; by similarity)

Literature: PMID:31664810

These participants make up RHEA:62600: (5Z,8Z,11Z,14Z,17Z)-eicosapentaenoate + O2 = (5S)-hydroperoxy-(6E,8Z,11Z,14Z,17Z)-eicosapentaenoate
